MNXR120114: reaction in the MetaNetX namespace

Reaction: 5'-deoxyadenosine (MNXM1103313) + an activated [choline trimethylamine-lyase] (MNXM167009) + L-methionine (MNXM738804) = S-adenosyl-L-methionine (MNXM1363767) + an inactive [choline trimethylamine-lyase] (MNXM167019)
Not balanced or not checked.
Compounds:
- 5'-deoxyadenosine (MNXM1103313; chebi:17319), C10H13N5O3, charge 0, SMILES C[C@H]1O[C@@H](N2C=NC3=C2N=CN=C3N)[C@H](O)[C@@H]1O
- an activated [choline trimethylamine-lyase] (MNXM167009; metacycM:Activated-choline-trimethylamine-lyase)
- L-methionine (MNXM738804; chebi:57844), C5H11NO2S, charge 0, SMILES CSCC[C@H]([NH3+])C(=O)[O-]
- S-adenosyl-L-methionine (MNXM1363767; chebi:59789), C15H23N6O5S, charge 1, SMILES C[S+](CC[C@H]([NH3+])C(=O)[O-])C[C@H]1O[C@@H](N2C=NC3=C2N=CN=C3N)[C@H](O)[C@@H]1O
- an inactive [choline trimethylamine-lyase] (MNXM167019; metacycM:Choline-trimethylamine-lyase)

The same reaction in each source database:
- MetaCyc RXN-16470: S-adenosyl-L-methionine + an inactive [choline trimethylamine-lyase] => an activated [choline trimethylamine-lyase] + 5'-deoxyadenosine + L-methionine
